Organism: Mus musculus
Source: CORUM 5.0

Subunits:
Csnk1e
Dvl1

Complex: CKIepsilon-Dvl complex